# Chlorpromazine hibenzate (JAN)
KEGG drug D03274
Also called: Contomin (TN)

## Properties
* Formula: C17H19ClN2S. C14H10O4
* Exact mass: 560.1537
* Mol weight: 561.09

## Efficacy
* Antipsychotic

## Targets
* HTR2
* HRH1
* ADRA2
* DRD2
* CHRM

## Pathways of the targets
* Neuroactive ligand-receptor interaction (hsa04080)
* Cholinergic synapse (hsa04725)
* Serotonergic synapse (hsa04726)
* Dopaminergic synapse (hsa04728)

## Metabolism
* Enzyme: CYP2D6

## Interactions
* CYP inhibition: CYP2D6

## Class
* Cardiovascular agent
* DG01466  Adrenergic receptor antagonist
* DG01465  alpha-Adrenergic receptor antagonist
* DG01460  alpha2-Adrenergic receptor antagonist
* Neuropsychiatric agent
* DG01478  Dopamine antagonist
* DG01474  Dopamine D2-receptor antagonist
* DG01491  Muscarinic cholinergic receptor antagonist
* DG03200  Antipsychotic agent
* DG01905  Phenothiazine antipsychotics
* Anti-allergic agent
* DG01557  Histamine receptor antagonist
* DG01482  Histamine receptor H1 antagonist
* Metabolizing enzyme substrate
* DG01644  CYP2D6 substrate
* Metabolizing enzyme inhibitor
* DG01645  CYP2D6 inhibitor

## Classification
* Anatomical Therapeutic Chemical (ATC) classification > N NERVOUS SYSTEM > N05 PSYCHOLEPTICS > N05A ANTIPSYCHOTICS > N05AA Phenothiazines with aliphatic side-chain > N05AA01 Chlorpromazine
* Drug groups > Cardiovascular agent > DG01466  Adrenergic receptor antagonist > DG01465  alpha-Adrenergic receptor antagonist > DG01460  alpha2-Adrenergic receptor antagonist > DG00867  Chlorpromazine
* Drug groups > Neuropsychiatric agent > DG01478  Dopamine antagonist > DG01474  Dopamine D2-receptor antagonist > DG00867  Chlorpromazine
* Drug groups > Neuropsychiatric agent > DG01491  Muscarinic cholinergic receptor antagonist > DG00867  Chlorpromazine
* Drug groups > Neuropsychiatric agent > DG03200  Antipsychotic agent > DG01905  Phenothiazine antipsychotics > DG00867  Chlorpromazine
* Drug groups > Anti-allergic agent > DG01557  Histamine receptor antagonist > DG01482  Histamine receptor H1 antagonist > DG00867  Chlorpromazine
* Drug groups > Metabolizing enzyme substrate > DG01644  CYP2D6 substrate > DG00867  Chlorpromazine
* Drug groups > Metabolizing enzyme inhibitor > DG01645  CYP2D6 inhibitor > DG00867  Chlorpromazine
* Target-based classification of drugs > G Protein-coupled receptors > Rhodopsin family > Acetylcholine (muscarinic) > CHRM
* Target-based classification of drugs > G Protein-coupled receptors > Rhodopsin family > Adrenaline > ADRA2
* Target-based classification of drugs > G Protein-coupled receptors > Rhodopsin family > Dopamine > DRD2
* Target-based classification of drugs > G Protein-coupled receptors > Rhodopsin family > Histamine > HRH1
* Target-based classification of drugs > G Protein-coupled receptors > Rhodopsin family > Serotonin > HTR2
* Drug metabolizing enzymes and transporters [br08309.html] > Drug metabolizing enzymes

## Comment
* Phenothiazine derivative
* ATC code: N05AA01
* Chemical structure group: DG00867
* Product (DG00867): D00789<JP/US> D04034<JP>

## Cross-references
* PubChem: 17397426
* LigandBox: D03274
